Reaction: (6Z,9Z,12Z)-hexadecatrienoyl-l-carnitine [side 1] + (R)-carnitine [side 2] = (6Z,9Z,12Z)-hexadecatrienoyl-l-carnitine [side 2] + (R)-carnitine [side 1]
Mass and charge balanced. Transport between compartments.

The same reaction in each source database:
- BiGG: L-Carnitine [cytosol] + (6Z,9Z,12Z)-hexadecatrienoyl-l-carnitine [mitochondrion] = L-Carnitine [mitochondrion] + (6Z,9Z,12Z)-hexadecatrienoyl-l-carnitine [cytosol]

Names: (6Z,9Z,12Z)-hexadecatrienoyl-l-carnitine:carnitine antiport (Cytosol to mitochondira)

Source identifiers: BiGG CARN1636Z9Z12Zt_m
MetaNetX MNXR155033
